Barriers to achieving a cure in lymphoma
Barriers to achieving a cure in lymphoma. Swetha Kambhampati, et al. Cancer Drug Resist. 2021;4(4):965-983. PMC8992454, F1

B cell signaling pathway. The recognition of antigen by the BCR initiates BCR signaling cascade by phosphorylation of CD79, resulting in SRC and non-SRC kinase activation. These kinases in proximal BCR signaling phosphorylate signal molecules such as BTK, PCLγ2, and BLNK, which form signalosome. DAG produced by PCLγ2 activates both Ras-ERK and IKK-NFκB pathways. Another product of PCLγ2, IP3, activates the calcium-NFAT pathway. Upon the phosphorylation costimulatory molecule, CD19, the activation of the PI3K-AKT pathway is initiated[]. The various drugs targeting this pathway are shown, including BTKi, SYKi, SRCi, PI3Ki, mTORi, BTKi, MALT1i, MAPK pathway inhibitors, BH3 mimetics, and exportin inhibitors with the targets for these drugs highlighted in red. BCR: B-cell receptor; CD79: cluster of differentiation 79; SRC: proto-oncogene c-SRC; BTKi: Bruton’s tyrosine kinase inhibitor; PCLγ2: phospholipase C gamma 2; BLNK: B-cell linker; DAG: diacylglycerol; NFAT: nuclear factor of activated T-cells; CD19: cluster of differentiation 19; PI3K-AKT: phosphatidylinositol 3-kinase-protein kinase B; SYKi: spleen tyrosine kinase; SRCi: proto-oncogene c-Src inhibitor; PI3Ki: phosphatidylinositol 3-kinase inhibitor; mTORi: mammalian target of rapamycin inhibitor; MALT1i: mucosa-associated lymphoid tissue lymphoma translocation 1; MAPK: mitogen-activated protein kinase; BH3: B-cell lymphoma-2 homology domain 3.

Candidate Homo sapiens genes, from OCR of the figure and alias matching: CD79A, BCR, CD19, CD4, LCK, ZAP70, SYK, CD28, PRKCD, LYN, SLA, DGKZ, PTEN, MIR17HG, PIK3AP1, ITPKB, BTK, PLCG1, BCL2, BCL2L1, MCL1, PIK3CD, PIK3CA, VAV1, GRB2, SOS1, SPATA2, PRKCB, TRAF3, TRAF2, INPP5D, PDPK1, CARD11, TRAF6, BCL10, MALT1, ZC3H12A, AKT1, AKT2, TNIP1, TNFAIP3, XPO1, IKBKB, MTOR, TLR2, MYD88, NFKBIA, NFKBIE, JUN, FOS, NFKBID
